A biosynthetic gene cluster
Organism: Myroides  odoratus CIP 103059 (NCBI taxon 883155)
Biosynthetic class: ribosomal, RiPP (RiPP type Lanthipeptide)
Locus: JH815539.1, positions 1-13794. Evidence linking the locus to the compound: Heterologous expression [doi:10.1002/bip.22326]; Correlation of genomic and metabolomic data [doi:10.1002/bip.22326]
Annotation: completeness complete, quality low, entry pending.

Genes, in cluster order
HMPREF9716_00001 (EKB09385.1; 57 aa, + strand): hypothetical protein
HMPREF9716_00002 (EKB09386.1; 153 aa, - strand): hypothetical protein
HMPREF9716_00003 (EKB09387.1; 267 aa, - strand): NAD+ synthetase
HMPREF9716_00004 (EKB09388.1; 326 aa, + strand): gliding motility-associated lipoprotein GldB
HMPREF9716_00005 (EKB09389.1; 112 aa, + strand): gliding motility-associated protein GldC
HMPREF9716_00006 (EKB09390.1; 162 aa, + strand): hypothetical protein
HMPREF9716_00007 (EKB09391.1; 327 aa, - strand): hypothetical protein
HMPREF9716_00008 (EKB09392.1; 119 aa, - strand): hypothetical protein
HMPREF9716_00009 (EKB09393.1; 381 aa, - strand): hypothetical protein
HMPREF9716_00010 (EKB09394.1; 916 aa, - strand): TonB-dependent receptor. predicted role: transport
HMPREF9716_00011 (EKB09395.1; 229 aa, + strand): hypothetical protein. predicted role: regulatory
HMPREF9716_00012 (EKB09396.1; 355 aa, + strand): hypothetical protein. predicted role: regulatory
HMPREF9716_00013 (EKB09397.1; 223 aa, + strand): tRNA (guanine-N(7)-)-methyltransferase
HMPREF9716_00014 (EKB09398.1; 207 aa, + strand): hypothetical protein
HMPREF9716_00015 (EKB09399.1; 109 aa, + strand): methylated-DNA-[protein]-cysteine S-methyltransferase

References: doi:10.1002/bip.22326, doi:10.1038/s41564-023-01524-6

This cluster makes LANII-421 (MIBiG BGC0003104).

Compounds
LANII-421: bioactivity: antibacterial; structure evidence: Mass spectrometry [doi:10.1038/s41564-023-01524-6]